Curated chemical-gene interactions, Comparative Toxicogenomics Database (part 85 of 110)
Organism: Homo sapiens

- [NOG protein co-treated with Phenylmercuric Acetate co-treated with the compound co-treated with 4-(5-benzo(1,3)dioxol-5-yl-4-pyridin-2-yl-1H-imidazol-2-yl)benzamide] results in increased expression of NRK mRNA (PMID 27188386)
- [NOG protein co-treated with Phenylmercuric Acetate co-treated with the compound co-treated with 4-(5-benzo(1,3)dioxol-5-yl-4-pyridin-2-yl-1H-imidazol-2-yl)benzamide] results in increased expression of NRP1 mRNA (PMID 27188386)
- [NOG protein co-treated with Phenylmercuric Acetate co-treated with the compound co-treated with 4-(5-benzo(1,3)dioxol-5-yl-4-pyridin-2-yl-1H-imidazol-2-yl)benzamide] results in increased expression of NRP2 mRNA (PMID 27188386)
- [NOG protein co-treated with Phenylmercuric Acetate co-treated with the compound co-treated with 4-(5-benzo(1,3)dioxol-5-yl-4-pyridin-2-yl-1H-imidazol-2-yl)benzamide] results in increased expression of NT5C2 mRNA (PMID 27188386)
- [NOG protein co-treated with Phenylmercuric Acetate co-treated with the compound co-treated with 4-(5-benzo(1,3)dioxol-5-yl-4-pyridin-2-yl-1H-imidazol-2-yl)benzamide] results in increased expression of NT5E mRNA (PMID 27188386)
- [NOG protein co-treated with Phenylmercuric Acetate co-treated with the compound co-treated with 4-(5-benzo(1,3)dioxol-5-yl-4-pyridin-2-yl-1H-imidazol-2-yl)benzamide] results in increased expression of NTRK2 mRNA (PMID 27188386)
- [NOG protein co-treated with Phenylmercuric Acetate co-treated with the compound co-treated with 4-(5-benzo(1,3)dioxol-5-yl-4-pyridin-2-yl-1H-imidazol-2-yl)benzamide] results in increased expression of NTS mRNA (PMID 27188386)
- [NOG protein co-treated with Phenylmercuric Acetate co-treated with the compound co-treated with 4-(5-benzo(1,3)dioxol-5-yl-4-pyridin-2-yl-1H-imidazol-2-yl)benzamide] results in increased expression of NXPE3 mRNA (PMID 27188386)
- [NOG protein co-treated with Phenylmercuric Acetate co-treated with the compound co-treated with 4-(5-benzo(1,3)dioxol-5-yl-4-pyridin-2-yl-1H-imidazol-2-yl)benzamide] results in increased expression of NXPH2 mRNA (PMID 27188386)
- [NOG protein co-treated with Phenylmercuric Acetate co-treated with the compound co-treated with 4-(5-benzo(1,3)dioxol-5-yl-4-pyridin-2-yl-1H-imidazol-2-yl)benzamide] results in increased expression of OCIAD2 mRNA (PMID 27188386)
- [NOG protein co-treated with Phenylmercuric Acetate co-treated with the compound co-treated with 4-(5-benzo(1,3)dioxol-5-yl-4-pyridin-2-yl-1H-imidazol-2-yl)benzamide] results in increased expression of OGFRL1 mRNA (PMID 27188386)
- [NOG protein co-treated with Phenylmercuric Acetate co-treated with the compound co-treated with 4-(5-benzo(1,3)dioxol-5-yl-4-pyridin-2-yl-1H-imidazol-2-yl)benzamide] results in increased expression of OLFML1 mRNA (PMID 27188386)
- [NOG protein co-treated with Phenylmercuric Acetate co-treated with the compound co-treated with 4-(5-benzo(1,3)dioxol-5-yl-4-pyridin-2-yl-1H-imidazol-2-yl)benzamide] results in increased expression of ONECUT2 mRNA (PMID 27188386)
- [NOG protein co-treated with Phenylmercuric Acetate co-treated with the compound co-treated with 4-(5-benzo(1,3)dioxol-5-yl-4-pyridin-2-yl-1H-imidazol-2-yl)benzamide] results in increased expression of ORMDL2 mRNA (PMID 27188386)
- [NOG protein co-treated with Phenylmercuric Acetate co-treated with the compound co-treated with 4-(5-benzo(1,3)dioxol-5-yl-4-pyridin-2-yl-1H-imidazol-2-yl)benzamide] results in increased expression of OSBPL10 mRNA (PMID 27188386)
- [NOG protein co-treated with Phenylmercuric Acetate co-treated with the compound co-treated with 4-(5-benzo(1,3)dioxol-5-yl-4-pyridin-2-yl-1H-imidazol-2-yl)benzamide] results in increased expression of OSBPL3 mRNA (PMID 27188386)
- [NOG protein co-treated with Phenylmercuric Acetate co-treated with the compound co-treated with 4-(5-benzo(1,3)dioxol-5-yl-4-pyridin-2-yl-1H-imidazol-2-yl)benzamide] results in increased expression of OSMR mRNA (PMID 27188386)
- [NOG protein co-treated with Phenylmercuric Acetate co-treated with the compound co-treated with 4-(5-benzo(1,3)dioxol-5-yl-4-pyridin-2-yl-1H-imidazol-2-yl)benzamide] results in increased expression of OSR1 mRNA (PMID 27188386)
- [NOG protein co-treated with Phenylmercuric Acetate co-treated with the compound co-treated with 4-(5-benzo(1,3)dioxol-5-yl-4-pyridin-2-yl-1H-imidazol-2-yl)benzamide] results in increased expression of OSTF1 mRNA (PMID 27188386)
- [NOG protein co-treated with Phenylmercuric Acetate co-treated with the compound co-treated with 4-(5-benzo(1,3)dioxol-5-yl-4-pyridin-2-yl-1H-imidazol-2-yl)benzamide] results in increased expression of OSTM1 mRNA (PMID 27188386)
- [NOG protein co-treated with Phenylmercuric Acetate co-treated with the compound co-treated with 4-(5-benzo(1,3)dioxol-5-yl-4-pyridin-2-yl-1H-imidazol-2-yl)benzamide] results in increased expression of OTUD7B mRNA (PMID 27188386)
- [NOG protein co-treated with Phenylmercuric Acetate co-treated with the compound co-treated with 4-(5-benzo(1,3)dioxol-5-yl-4-pyridin-2-yl-1H-imidazol-2-yl)benzamide] results in increased expression of OVOL1 mRNA (PMID 27188386)
- [NOG protein co-treated with Phenylmercuric Acetate co-treated with the compound co-treated with 4-(5-benzo(1,3)dioxol-5-yl-4-pyridin-2-yl-1H-imidazol-2-yl)benzamide] results in increased expression of OVOL2 mRNA (PMID 27188386)
- [NOG protein co-treated with Phenylmercuric Acetate co-treated with the compound co-treated with 4-(5-benzo(1,3)dioxol-5-yl-4-pyridin-2-yl-1H-imidazol-2-yl)benzamide] results in increased expression of P3H2 mRNA (PMID 27188386)
- [NOG protein co-treated with Phenylmercuric Acetate co-treated with the compound co-treated with 4-(5-benzo(1,3)dioxol-5-yl-4-pyridin-2-yl-1H-imidazol-2-yl)benzamide] results in increased expression of P4HA2 mRNA (PMID 27188386)
- [NOG protein co-treated with Phenylmercuric Acetate co-treated with the compound co-treated with 4-(5-benzo(1,3)dioxol-5-yl-4-pyridin-2-yl-1H-imidazol-2-yl)benzamide] results in increased expression of PABPC5 mRNA (PMID 27188386)
- [NOG protein co-treated with Phenylmercuric Acetate co-treated with the compound co-treated with 4-(5-benzo(1,3)dioxol-5-yl-4-pyridin-2-yl-1H-imidazol-2-yl)benzamide] results in increased expression of PAG1 mRNA (PMID 27188386)
- [NOG protein co-treated with Phenylmercuric Acetate co-treated with the compound co-treated with 4-(5-benzo(1,3)dioxol-5-yl-4-pyridin-2-yl-1H-imidazol-2-yl)benzamide] results in increased expression of PAGE4 mRNA (PMID 27188386)
- [NOG protein co-treated with Phenylmercuric Acetate co-treated with the compound co-treated with 4-(5-benzo(1,3)dioxol-5-yl-4-pyridin-2-yl-1H-imidazol-2-yl)benzamide] results in increased expression of PAK6 mRNA (PMID 27188386)
- [NOG protein co-treated with Phenylmercuric Acetate co-treated with the compound co-treated with 4-(5-benzo(1,3)dioxol-5-yl-4-pyridin-2-yl-1H-imidazol-2-yl)benzamide] results in increased expression of PALLD mRNA (PMID 27188386)
- [NOG protein co-treated with Phenylmercuric Acetate co-treated with the compound co-treated with 4-(5-benzo(1,3)dioxol-5-yl-4-pyridin-2-yl-1H-imidazol-2-yl)benzamide] results in increased expression of PANX2 mRNA (PMID 27188386)
- [NOG protein co-treated with Phenylmercuric Acetate co-treated with the compound co-treated with 4-(5-benzo(1,3)dioxol-5-yl-4-pyridin-2-yl-1H-imidazol-2-yl)benzamide] results in increased expression of PAPPA mRNA (PMID 27188386)
- [NOG protein co-treated with Phenylmercuric Acetate co-treated with the compound co-treated with 4-(5-benzo(1,3)dioxol-5-yl-4-pyridin-2-yl-1H-imidazol-2-yl)benzamide] results in increased expression of PARM1 mRNA (PMID 27188386)
- [NOG protein co-treated with Phenylmercuric Acetate co-treated with the compound co-treated with 4-(5-benzo(1,3)dioxol-5-yl-4-pyridin-2-yl-1H-imidazol-2-yl)benzamide] results in increased expression of PARP9 mRNA (PMID 27188386)
- [NOG protein co-treated with Phenylmercuric Acetate co-treated with the compound co-treated with 4-(5-benzo(1,3)dioxol-5-yl-4-pyridin-2-yl-1H-imidazol-2-yl)benzamide] results in increased expression of PARVA mRNA (PMID 27188386)
- [NOG protein co-treated with Phenylmercuric Acetate co-treated with the compound co-treated with 4-(5-benzo(1,3)dioxol-5-yl-4-pyridin-2-yl-1H-imidazol-2-yl)benzamide] results in increased expression of PATJ mRNA (PMID 27188386)
- [NOG protein co-treated with Phenylmercuric Acetate co-treated with the compound co-treated with 4-(5-benzo(1,3)dioxol-5-yl-4-pyridin-2-yl-1H-imidazol-2-yl)benzamide] results in increased expression of PAWR mRNA (PMID 27188386)
- [NOG protein co-treated with Phenylmercuric Acetate co-treated with the compound co-treated with 4-(5-benzo(1,3)dioxol-5-yl-4-pyridin-2-yl-1H-imidazol-2-yl)benzamide] results in increased expression of PAX3 mRNA (PMID 27188386)
- [NOG protein co-treated with Phenylmercuric Acetate co-treated with the compound co-treated with 4-(5-benzo(1,3)dioxol-5-yl-4-pyridin-2-yl-1H-imidazol-2-yl)benzamide] results in increased expression of PCBP2 mRNA (PMID 27188386)
- [NOG protein co-treated with Phenylmercuric Acetate co-treated with the compound co-treated with 4-(5-benzo(1,3)dioxol-5-yl-4-pyridin-2-yl-1H-imidazol-2-yl)benzamide] results in increased expression of PCDH10 mRNA (PMID 27188386)
- [NOG protein co-treated with Phenylmercuric Acetate co-treated with the compound co-treated with 4-(5-benzo(1,3)dioxol-5-yl-4-pyridin-2-yl-1H-imidazol-2-yl)benzamide] results in increased expression of PCDH20 mRNA (PMID 27188386)
- [NOG protein co-treated with Phenylmercuric Acetate co-treated with the compound co-treated with 4-(5-benzo(1,3)dioxol-5-yl-4-pyridin-2-yl-1H-imidazol-2-yl)benzamide] results in increased expression of PCDH7 mRNA (PMID 27188386)
- [NOG protein co-treated with Phenylmercuric Acetate co-treated with the compound co-treated with 4-(5-benzo(1,3)dioxol-5-yl-4-pyridin-2-yl-1H-imidazol-2-yl)benzamide] results in increased expression of PCDH9 mRNA (PMID 27188386)
- [NOG protein co-treated with Phenylmercuric Acetate co-treated with the compound co-treated with 4-(5-benzo(1,3)dioxol-5-yl-4-pyridin-2-yl-1H-imidazol-2-yl)benzamide] results in increased expression of PCGF5 mRNA (PMID 27188386)
- [NOG protein co-treated with Phenylmercuric Acetate co-treated with the compound co-treated with 4-(5-benzo(1,3)dioxol-5-yl-4-pyridin-2-yl-1H-imidazol-2-yl)benzamide] results in increased expression of PCLO mRNA (PMID 27188386)
- [NOG protein co-treated with Phenylmercuric Acetate co-treated with the compound co-treated with 4-(5-benzo(1,3)dioxol-5-yl-4-pyridin-2-yl-1H-imidazol-2-yl)benzamide] results in increased expression of PDE1A mRNA (PMID 27188386)
- [NOG protein co-treated with Phenylmercuric Acetate co-treated with the compound co-treated with 4-(5-benzo(1,3)dioxol-5-yl-4-pyridin-2-yl-1H-imidazol-2-yl)benzamide] results in increased expression of PDE3A mRNA (PMID 27188386)
- [NOG protein co-treated with Phenylmercuric Acetate co-treated with the compound co-treated with 4-(5-benzo(1,3)dioxol-5-yl-4-pyridin-2-yl-1H-imidazol-2-yl)benzamide] results in increased expression of PDE4B mRNA (PMID 27188386)
- [NOG protein co-treated with Phenylmercuric Acetate co-treated with the compound co-treated with 4-(5-benzo(1,3)dioxol-5-yl-4-pyridin-2-yl-1H-imidazol-2-yl)benzamide] results in increased expression of PDE4DIP mRNA (PMID 27188386)
- [NOG protein co-treated with Phenylmercuric Acetate co-treated with the compound co-treated with 4-(5-benzo(1,3)dioxol-5-yl-4-pyridin-2-yl-1H-imidazol-2-yl)benzamide] results in increased expression of PDE4D mRNA (PMID 27188386)
- [NOG protein co-treated with Phenylmercuric Acetate co-treated with the compound co-treated with 4-(5-benzo(1,3)dioxol-5-yl-4-pyridin-2-yl-1H-imidazol-2-yl)benzamide] results in increased expression of PDGFB mRNA (PMID 27188386)
- [NOG protein co-treated with Phenylmercuric Acetate co-treated with the compound co-treated with 4-(5-benzo(1,3)dioxol-5-yl-4-pyridin-2-yl-1H-imidazol-2-yl)benzamide] results in increased expression of PDGFC mRNA (PMID 27188386)
- [NOG protein co-treated with Phenylmercuric Acetate co-treated with the compound co-treated with 4-(5-benzo(1,3)dioxol-5-yl-4-pyridin-2-yl-1H-imidazol-2-yl)benzamide] results in increased expression of PDGFRA mRNA (PMID 27188386)
- [NOG protein co-treated with Phenylmercuric Acetate co-treated with the compound co-treated with 4-(5-benzo(1,3)dioxol-5-yl-4-pyridin-2-yl-1H-imidazol-2-yl)benzamide] results in increased expression of PDIA5 mRNA (PMID 27188386)
- [NOG protein co-treated with Phenylmercuric Acetate co-treated with the compound co-treated with 4-(5-benzo(1,3)dioxol-5-yl-4-pyridin-2-yl-1H-imidazol-2-yl)benzamide] results in increased expression of PDLIM1 mRNA (PMID 27188386)
- [NOG protein co-treated with Phenylmercuric Acetate co-treated with the compound co-treated with 4-(5-benzo(1,3)dioxol-5-yl-4-pyridin-2-yl-1H-imidazol-2-yl)benzamide] results in increased expression of PDLIM3 mRNA (PMID 27188386)
- [NOG protein co-treated with Phenylmercuric Acetate co-treated with the compound co-treated with 4-(5-benzo(1,3)dioxol-5-yl-4-pyridin-2-yl-1H-imidazol-2-yl)benzamide] results in increased expression of PDPN mRNA (PMID 27188386)
- [NOG protein co-treated with Phenylmercuric Acetate co-treated with the compound co-treated with 4-(5-benzo(1,3)dioxol-5-yl-4-pyridin-2-yl-1H-imidazol-2-yl)benzamide] results in increased expression of PEA15 mRNA (PMID 27188386)
- [NOG protein co-treated with Phenylmercuric Acetate co-treated with the compound co-treated with 4-(5-benzo(1,3)dioxol-5-yl-4-pyridin-2-yl-1H-imidazol-2-yl)benzamide] results in increased expression of PEAR1 mRNA (PMID 27188386)
- [NOG protein co-treated with Phenylmercuric Acetate co-treated with the compound co-treated with 4-(5-benzo(1,3)dioxol-5-yl-4-pyridin-2-yl-1H-imidazol-2-yl)benzamide] results in increased expression of PELI1 mRNA (PMID 27188386)
- [NOG protein co-treated with Phenylmercuric Acetate co-treated with the compound co-treated with 4-(5-benzo(1,3)dioxol-5-yl-4-pyridin-2-yl-1H-imidazol-2-yl)benzamide] results in increased expression of PELO mRNA (PMID 27188386)
- [NOG protein co-treated with Phenylmercuric Acetate co-treated with the compound co-treated with 4-(5-benzo(1,3)dioxol-5-yl-4-pyridin-2-yl-1H-imidazol-2-yl)benzamide] results in increased expression of PERP mRNA (PMID 27188386)
- [NOG protein co-treated with Phenylmercuric Acetate co-treated with the compound co-treated with 4-(5-benzo(1,3)dioxol-5-yl-4-pyridin-2-yl-1H-imidazol-2-yl)benzamide] results in increased expression of PFKP mRNA (PMID 27188386)
- [NOG protein co-treated with Phenylmercuric Acetate co-treated with the compound co-treated with 4-(5-benzo(1,3)dioxol-5-yl-4-pyridin-2-yl-1H-imidazol-2-yl)benzamide] results in increased expression of PGCKA1 mRNA (PMID 27188386)
- [NOG protein co-treated with Phenylmercuric Acetate co-treated with the compound co-treated with 4-(5-benzo(1,3)dioxol-5-yl-4-pyridin-2-yl-1H-imidazol-2-yl)benzamide] results in increased expression of PGM2 mRNA (PMID 27188386)
- [NOG protein co-treated with Phenylmercuric Acetate co-treated with the compound co-treated with 4-(5-benzo(1,3)dioxol-5-yl-4-pyridin-2-yl-1H-imidazol-2-yl)benzamide] results in increased expression of PHACTR2 mRNA (PMID 27188386)
- [NOG protein co-treated with Phenylmercuric Acetate co-treated with the compound co-treated with 4-(5-benzo(1,3)dioxol-5-yl-4-pyridin-2-yl-1H-imidazol-2-yl)benzamide] results in increased expression of PHLDA1 mRNA (PMID 27188386)
- [NOG protein co-treated with Phenylmercuric Acetate co-treated with the compound co-treated with 4-(5-benzo(1,3)dioxol-5-yl-4-pyridin-2-yl-1H-imidazol-2-yl)benzamide] results in increased expression of PHLDA2 mRNA (PMID 27188386)
- [NOG protein co-treated with Phenylmercuric Acetate co-treated with the compound co-treated with 4-(5-benzo(1,3)dioxol-5-yl-4-pyridin-2-yl-1H-imidazol-2-yl)benzamide] results in increased expression of PHLDA3 mRNA (PMID 27188386)
- [NOG protein co-treated with Phenylmercuric Acetate co-treated with the compound co-treated with 4-(5-benzo(1,3)dioxol-5-yl-4-pyridin-2-yl-1H-imidazol-2-yl)benzamide] results in increased expression of PI15 mRNA (PMID 27188386)
- [NOG protein co-treated with Phenylmercuric Acetate co-treated with the compound co-treated with 4-(5-benzo(1,3)dioxol-5-yl-4-pyridin-2-yl-1H-imidazol-2-yl)benzamide] results in increased expression of PIDD1 mRNA (PMID 27188386)
- [NOG protein co-treated with Phenylmercuric Acetate co-treated with the compound co-treated with 4-(5-benzo(1,3)dioxol-5-yl-4-pyridin-2-yl-1H-imidazol-2-yl)benzamide] results in increased expression of PIEZO2 mRNA (PMID 27188386)
- [NOG protein co-treated with Phenylmercuric Acetate co-treated with the compound co-treated with 4-(5-benzo(1,3)dioxol-5-yl-4-pyridin-2-yl-1H-imidazol-2-yl)benzamide] results in increased expression of PIK3C2A mRNA (PMID 27188386)
- [NOG protein co-treated with Phenylmercuric Acetate co-treated with the compound co-treated with 4-(5-benzo(1,3)dioxol-5-yl-4-pyridin-2-yl-1H-imidazol-2-yl)benzamide] results in increased expression of PIP4P2 mRNA (PMID 27188386)
- [NOG protein co-treated with Phenylmercuric Acetate co-treated with the compound co-treated with 4-(5-benzo(1,3)dioxol-5-yl-4-pyridin-2-yl-1H-imidazol-2-yl)benzamide] results in increased expression of PIR mRNA (PMID 27188386)
- [NOG protein co-treated with Phenylmercuric Acetate co-treated with the compound co-treated with 4-(5-benzo(1,3)dioxol-5-yl-4-pyridin-2-yl-1H-imidazol-2-yl)benzamide] results in increased expression of PITX2 mRNA (PMID 27188386)
- [NOG protein co-treated with Phenylmercuric Acetate co-treated with the compound co-treated with 4-(5-benzo(1,3)dioxol-5-yl-4-pyridin-2-yl-1H-imidazol-2-yl)benzamide] results in increased expression of PKD1L2 mRNA (PMID 27188386)
- [NOG protein co-treated with Phenylmercuric Acetate co-treated with the compound co-treated with 4-(5-benzo(1,3)dioxol-5-yl-4-pyridin-2-yl-1H-imidazol-2-yl)benzamide] results in increased expression of PKM mRNA (PMID 27188386)
- [NOG protein co-treated with Phenylmercuric Acetate co-treated with the compound co-treated with 4-(5-benzo(1,3)dioxol-5-yl-4-pyridin-2-yl-1H-imidazol-2-yl)benzamide] results in increased expression of PKP2 mRNA (PMID 27188386)
- [NOG protein co-treated with Phenylmercuric Acetate co-treated with the compound co-treated with 4-(5-benzo(1,3)dioxol-5-yl-4-pyridin-2-yl-1H-imidazol-2-yl)benzamide] results in increased expression of PLA2G4A mRNA (PMID 27188386)
- [NOG protein co-treated with Phenylmercuric Acetate co-treated with the compound co-treated with 4-(5-benzo(1,3)dioxol-5-yl-4-pyridin-2-yl-1H-imidazol-2-yl)benzamide] results in increased expression of PLAC8 mRNA (PMID 27188386)
- [NOG protein co-treated with Phenylmercuric Acetate co-treated with the compound co-treated with 4-(5-benzo(1,3)dioxol-5-yl-4-pyridin-2-yl-1H-imidazol-2-yl)benzamide] results in increased expression of PLAGL1 mRNA (PMID 27188386)
- [NOG protein co-treated with Phenylmercuric Acetate co-treated with the compound co-treated with 4-(5-benzo(1,3)dioxol-5-yl-4-pyridin-2-yl-1H-imidazol-2-yl)benzamide] results in increased expression of PLAT mRNA (PMID 27188386)
- [NOG protein co-treated with Phenylmercuric Acetate co-treated with the compound co-treated with 4-(5-benzo(1,3)dioxol-5-yl-4-pyridin-2-yl-1H-imidazol-2-yl)benzamide] results in increased expression of PLAU mRNA (PMID 27188386)
- [NOG protein co-treated with Phenylmercuric Acetate co-treated with the compound co-treated with 4-(5-benzo(1,3)dioxol-5-yl-4-pyridin-2-yl-1H-imidazol-2-yl)benzamide] results in increased expression of PLCE1 mRNA (PMID 27188386)
- [NOG protein co-treated with Phenylmercuric Acetate co-treated with the compound co-treated with 4-(5-benzo(1,3)dioxol-5-yl-4-pyridin-2-yl-1H-imidazol-2-yl)benzamide] results in increased expression of PLCXD3 mRNA (PMID 27188386)
- [NOG protein co-treated with Phenylmercuric Acetate co-treated with the compound co-treated with 4-(5-benzo(1,3)dioxol-5-yl-4-pyridin-2-yl-1H-imidazol-2-yl)benzamide] results in increased expression of PLD1 mRNA (PMID 27188386)
- [NOG protein co-treated with Phenylmercuric Acetate co-treated with the compound co-treated with 4-(5-benzo(1,3)dioxol-5-yl-4-pyridin-2-yl-1H-imidazol-2-yl)benzamide] results in increased expression of PLD3 mRNA (PMID 27188386)
- [NOG protein co-treated with Phenylmercuric Acetate co-treated with the compound co-treated with 4-(5-benzo(1,3)dioxol-5-yl-4-pyridin-2-yl-1H-imidazol-2-yl)benzamide] results in increased expression of PLEKHA2 mRNA (PMID 27188386)
- [NOG protein co-treated with Phenylmercuric Acetate co-treated with the compound co-treated with 4-(5-benzo(1,3)dioxol-5-yl-4-pyridin-2-yl-1H-imidazol-2-yl)benzamide] results in increased expression of PLEKHA8 mRNA (PMID 27188386)
- [NOG protein co-treated with Phenylmercuric Acetate co-treated with the compound co-treated with 4-(5-benzo(1,3)dioxol-5-yl-4-pyridin-2-yl-1H-imidazol-2-yl)benzamide] results in increased expression of PLEKHG1 mRNA (PMID 27188386)
- [NOG protein co-treated with Phenylmercuric Acetate co-treated with the compound co-treated with 4-(5-benzo(1,3)dioxol-5-yl-4-pyridin-2-yl-1H-imidazol-2-yl)benzamide] results in increased expression of PLK2 mRNA (PMID 27188386)
- [NOG protein co-treated with Phenylmercuric Acetate co-treated with the compound co-treated with 4-(5-benzo(1,3)dioxol-5-yl-4-pyridin-2-yl-1H-imidazol-2-yl)benzamide] results in increased expression of PLOD2 mRNA (PMID 27188386)
- [NOG protein co-treated with Phenylmercuric Acetate co-treated with the compound co-treated with 4-(5-benzo(1,3)dioxol-5-yl-4-pyridin-2-yl-1H-imidazol-2-yl)benzamide] results in increased expression of PLS3 mRNA (PMID 27188386)
- [NOG protein co-treated with Phenylmercuric Acetate co-treated with the compound co-treated with 4-(5-benzo(1,3)dioxol-5-yl-4-pyridin-2-yl-1H-imidazol-2-yl)benzamide] results in increased expression of PLSCR1 mRNA (PMID 27188386)
- [NOG protein co-treated with Phenylmercuric Acetate co-treated with the compound co-treated with 4-(5-benzo(1,3)dioxol-5-yl-4-pyridin-2-yl-1H-imidazol-2-yl)benzamide] results in increased expression of PLXNA2 mRNA (PMID 27188386)
- [NOG protein co-treated with Phenylmercuric Acetate co-treated with the compound co-treated with 4-(5-benzo(1,3)dioxol-5-yl-4-pyridin-2-yl-1H-imidazol-2-yl)benzamide] results in increased expression of PMAIP1 mRNA (PMID 27188386)
- [NOG protein co-treated with Phenylmercuric Acetate co-treated with the compound co-treated with 4-(5-benzo(1,3)dioxol-5-yl-4-pyridin-2-yl-1H-imidazol-2-yl)benzamide] results in increased expression of PML mRNA (PMID 27188386)
- [NOG protein co-treated with Phenylmercuric Acetate co-treated with the compound co-treated with 4-(5-benzo(1,3)dioxol-5-yl-4-pyridin-2-yl-1H-imidazol-2-yl)benzamide] results in increased expression of POLH mRNA (PMID 27188386)
- [NOG protein co-treated with Phenylmercuric Acetate co-treated with the compound co-treated with 4-(5-benzo(1,3)dioxol-5-yl-4-pyridin-2-yl-1H-imidazol-2-yl)benzamide] results in increased expression of POSTN mRNA (PMID 27188386)
- [NOG protein co-treated with Phenylmercuric Acetate co-treated with the compound co-treated with 4-(5-benzo(1,3)dioxol-5-yl-4-pyridin-2-yl-1H-imidazol-2-yl)benzamide] results in increased expression of PPARA mRNA (PMID 27188386)
- [NOG protein co-treated with Phenylmercuric Acetate co-treated with the compound co-treated with 4-(5-benzo(1,3)dioxol-5-yl-4-pyridin-2-yl-1H-imidazol-2-yl)benzamide] results in increased expression of PPARGC1A mRNA (PMID 27188386)
- [NOG protein co-treated with Phenylmercuric Acetate co-treated with the compound co-treated with 4-(5-benzo(1,3)dioxol-5-yl-4-pyridin-2-yl-1H-imidazol-2-yl)benzamide] results in increased expression of PPFIBP2 mRNA (PMID 27188386)
- [NOG protein co-treated with Phenylmercuric Acetate co-treated with the compound co-treated with 4-(5-benzo(1,3)dioxol-5-yl-4-pyridin-2-yl-1H-imidazol-2-yl)benzamide] results in increased expression of PPIB mRNA (PMID 27188386)
- [NOG protein co-treated with Phenylmercuric Acetate co-treated with the compound co-treated with 4-(5-benzo(1,3)dioxol-5-yl-4-pyridin-2-yl-1H-imidazol-2-yl)benzamide] results in increased expression of PPIC mRNA (PMID 27188386)
- [NOG protein co-treated with Phenylmercuric Acetate co-treated with the compound co-treated with 4-(5-benzo(1,3)dioxol-5-yl-4-pyridin-2-yl-1H-imidazol-2-yl)benzamide] results in increased expression of PPL mRNA (PMID 27188386)
- [NOG protein co-treated with Phenylmercuric Acetate co-treated with the compound co-treated with 4-(5-benzo(1,3)dioxol-5-yl-4-pyridin-2-yl-1H-imidazol-2-yl)benzamide] results in increased expression of PPM1D mRNA (PMID 27188386)
- [NOG protein co-treated with Phenylmercuric Acetate co-treated with the compound co-treated with 4-(5-benzo(1,3)dioxol-5-yl-4-pyridin-2-yl-1H-imidazol-2-yl)benzamide] results in increased expression of PPM1H mRNA (PMID 27188386)
- [NOG protein co-treated with Phenylmercuric Acetate co-treated with the compound co-treated with 4-(5-benzo(1,3)dioxol-5-yl-4-pyridin-2-yl-1H-imidazol-2-yl)benzamide] results in increased expression of PPM1K mRNA (PMID 27188386)
- [NOG protein co-treated with Phenylmercuric Acetate co-treated with the compound co-treated with 4-(5-benzo(1,3)dioxol-5-yl-4-pyridin-2-yl-1H-imidazol-2-yl)benzamide] results in increased expression of PPME1 mRNA (PMID 27188386)
- [NOG protein co-treated with Phenylmercuric Acetate co-treated with the compound co-treated with 4-(5-benzo(1,3)dioxol-5-yl-4-pyridin-2-yl-1H-imidazol-2-yl)benzamide] results in increased expression of PPP1R15A mRNA (PMID 27188386)
- [NOG protein co-treated with Phenylmercuric Acetate co-treated with the compound co-treated with 4-(5-benzo(1,3)dioxol-5-yl-4-pyridin-2-yl-1H-imidazol-2-yl)benzamide] results in increased expression of PPP1R3D mRNA (PMID 27188386)
- [NOG protein co-treated with Phenylmercuric Acetate co-treated with the compound co-treated with 4-(5-benzo(1,3)dioxol-5-yl-4-pyridin-2-yl-1H-imidazol-2-yl)benzamide] results in increased expression of PPP3CC mRNA (PMID 27188386)
- [NOG protein co-treated with Phenylmercuric Acetate co-treated with the compound co-treated with 4-(5-benzo(1,3)dioxol-5-yl-4-pyridin-2-yl-1H-imidazol-2-yl)benzamide] results in increased expression of PRAG1 mRNA (PMID 27188386)
- [NOG protein co-treated with Phenylmercuric Acetate co-treated with the compound co-treated with 4-(5-benzo(1,3)dioxol-5-yl-4-pyridin-2-yl-1H-imidazol-2-yl)benzamide] results in increased expression of PRDM1 mRNA (PMID 27188386)
- [NOG protein co-treated with Phenylmercuric Acetate co-treated with the compound co-treated with 4-(5-benzo(1,3)dioxol-5-yl-4-pyridin-2-yl-1H-imidazol-2-yl)benzamide] results in increased expression of PRDX1 mRNA (PMID 27188386)
- [NOG protein co-treated with Phenylmercuric Acetate co-treated with the compound co-treated with 4-(5-benzo(1,3)dioxol-5-yl-4-pyridin-2-yl-1H-imidazol-2-yl)benzamide] results in increased expression of PRICKLE1 mRNA (PMID 27188386)
- [NOG protein co-treated with Phenylmercuric Acetate co-treated with the compound co-treated with 4-(5-benzo(1,3)dioxol-5-yl-4-pyridin-2-yl-1H-imidazol-2-yl)benzamide] results in increased expression of PRICKLE2 mRNA (PMID 27188386)
- [NOG protein co-treated with Phenylmercuric Acetate co-treated with the compound co-treated with 4-(5-benzo(1,3)dioxol-5-yl-4-pyridin-2-yl-1H-imidazol-2-yl)benzamide] results in increased expression of PRKACA mRNA (PMID 27188386)
- [NOG protein co-treated with Phenylmercuric Acetate co-treated with the compound co-treated with 4-(5-benzo(1,3)dioxol-5-yl-4-pyridin-2-yl-1H-imidazol-2-yl)benzamide] results in increased expression of PRKAG2 mRNA (PMID 27188386)
- [NOG protein co-treated with Phenylmercuric Acetate co-treated with the compound co-treated with 4-(5-benzo(1,3)dioxol-5-yl-4-pyridin-2-yl-1H-imidazol-2-yl)benzamide] results in increased expression of PRKCA mRNA (PMID 27188386)
- [NOG protein co-treated with Phenylmercuric Acetate co-treated with the compound co-treated with 4-(5-benzo(1,3)dioxol-5-yl-4-pyridin-2-yl-1H-imidazol-2-yl)benzamide] results in increased expression of PRKCH mRNA (PMID 27188386)
- [NOG protein co-treated with Phenylmercuric Acetate co-treated with the compound co-treated with 4-(5-benzo(1,3)dioxol-5-yl-4-pyridin-2-yl-1H-imidazol-2-yl)benzamide] results in increased expression of PRKXP1 mRNA (PMID 27188386)
- [NOG protein co-treated with Phenylmercuric Acetate co-treated with the compound co-treated with 4-(5-benzo(1,3)dioxol-5-yl-4-pyridin-2-yl-1H-imidazol-2-yl)benzamide] results in increased expression of PRNP mRNA (PMID 27188386)
- [NOG protein co-treated with Phenylmercuric Acetate co-treated with the compound co-treated with 4-(5-benzo(1,3)dioxol-5-yl-4-pyridin-2-yl-1H-imidazol-2-yl)benzamide] results in increased expression of PROC mRNA (PMID 27188386)
- [NOG protein co-treated with Phenylmercuric Acetate co-treated with the compound co-treated with 4-(5-benzo(1,3)dioxol-5-yl-4-pyridin-2-yl-1H-imidazol-2-yl)benzamide] results in increased expression of PROM1 mRNA (PMID 27188386)
- [NOG protein co-treated with Phenylmercuric Acetate co-treated with the compound co-treated with 4-(5-benzo(1,3)dioxol-5-yl-4-pyridin-2-yl-1H-imidazol-2-yl)benzamide] results in increased expression of PROS1 mRNA (PMID 27188386)
- [NOG protein co-treated with Phenylmercuric Acetate co-treated with the compound co-treated with 4-(5-benzo(1,3)dioxol-5-yl-4-pyridin-2-yl-1H-imidazol-2-yl)benzamide] results in increased expression of PROSER2 mRNA (PMID 27188386)
- [NOG protein co-treated with Phenylmercuric Acetate co-treated with the compound co-treated with 4-(5-benzo(1,3)dioxol-5-yl-4-pyridin-2-yl-1H-imidazol-2-yl)benzamide] results in increased expression of PROX1 mRNA (PMID 27188386)

Compound: dorsomorphin (MeSH C516138)
